Pathway: (R)-pantothenate biosynthesis
Organism: Prochlorococcus marinus (strain MIT 9301)

Class: Cofactor biosynthesis

Sub-pathway: (R)-pantoate from 3-methyl-2-oxobutanoate
Step 1 of 2: 3-methyl-2-oxobutanoate hydroxymethyltransferase, gene panB (P9301_14961), UniProt A3PEE4, EC 2.1.2.11
  (6R)-5,10-methylene-5,6,7,8-tetrahydrofolate + 3-methyl-2-oxobutanoate + H2O = 2-dehydropantoate + (6S)-5,6,7,8-tetrahydrofolate [RHEA:11824]
  Cofactors: Mg(2+)
  Location: Cytoplasm
  Function: Catalyzes the reversible reaction in which hydroxymethyl group from 5,10-methylenetetrahydrofolate is transferred onto alpha-ketoisovalerate to form ketopantoate.
  Evidence for the pathway: by sequence model

Sub-pathway: (R)-pantothenate from (R)-pantoate and beta-alanine
Step 1 of 1: Bifunctional pantoate ligase/cytidylate kinase, gene panC/cmk (P9301_17821), UniProt A3PF80, EC 6.3.2.1, 2.7.4.25
  (R)-pantoate + beta-alanine + ATP = (R)-pantothenate + AMP + diphosphate + H(+) [RHEA:10912]
  CMP + ATP = CDP + ADP [RHEA:11600]
  dCMP + ATP = dCDP + ADP [RHEA:25094]
  Location: Cytoplasm
  Evidence for the pathway: by sequence model
